Fc epsilon receptor I signaling in mast cell pathway extracted from BioCarta database
Clinical Application of Development of Nonantibiotic Macrolides That Correct Inflammation-Driven Immune Dysfunction in Inflammatory Skin Diseases. Carmen Rodriguez-Cerdeira, et al. Mediators Inflamm. 2012;2012:563709. PMC3507315, F3

Fc epsilon receptor I signaling in mast cell pathway extracted from BioCarta database [].

Text mining of the figure suggests these Homo sapiens genes: GRB2, LYN, SYK, BTK, ELK1
Text mining of the figure suggests these Mus musculus genes: ras, Grb2, Sos1, Lyn, Syk, Btk
